Dikicioglu2018 - Genome-scale metabolic model of Saccharomyces cerevisiae including comprehensive iron metabolism network (BioModels MODEL1709260000): Reactions with no subsystem (part 2 of 15)
Organism: Saccharomyces cerevisiae S288C
1799 reactions and 382 genes.

154. homocitrate synthase (r_1838)
   2-oxoglutarate + acetyl-CoA + H2O -> coenzyme A + H+ + homocitrate  (mitochondrion)
   Genes: LYS21 [YDL131W] or LYS20 [YDL182W]

155. succinyl-CoA:acetate CoA transferase (r_4039)
   acetate + succinyl-CoA <-> acetyl-CoA + succinate  (mitochondrion)
   Genes: ACH1 [YBL015W]
   Evidence: PMID 19298859

156. succinate dehydrogenase (ubiquinone-6) (r_1021)
   succinate + ubiquinone-6 + 1e-14 ferroheme b + 1e-14 Fe2S2 for holoprotein + 2e-14 Fe4S4 for Lip5p and Sdh2p holoproteins <-> fumarate + ubiquinol-6 + 1e-14 ferroheme b + 1e-14 Fe2S2 for holoprotein + 2e-14 Fe4S4 for Lip5p and Sdh2p holoproteins  (mitochondrion)
   Genes: (SDH4 [YDR178W] and SDH9 [YJL045W] and SDH3 [YKL141W] and SDH2 [YLL041C]) or (SDH4 [YDR178W] and SDH3 [YKL141W] and SDH1 [YKL148C] and SDH2 [YLL041C])
   Evidence: PMID 9929002

157. ferrocytochrome-c:hydrogen-peroxide oxidoreductase (r_0437)
   2 ferrocytochrome c + hydrogen peroxide + 1e-14 ferroheme b + 1e-14 hemeC -> 2 ferricytochrome c + 2 H2O + 1e-14 ferroheme b + 1e-14 hemeC  (mitochondrion)
   Genes: (CYC7 [YEL039C] and CCP1 [YKR066C]) or (CYC1 [YJR048W] and CCP1 [YKR066C])

158. heme O monooxygenase (r_0530)
   heme o + NADH + oxygen + 1e-17 Fe2S2 for holoprotein -> H2O + heme a + NAD + 1e-17 Fe2S2 for holoprotein  (mitochondrion)
   Genes: ARH1 [YDR376W] and YAH1 [YPL252C]
   Evidence: PMID 11788607

159. ferric reductase (r_1302)
   ironIII + 1e-14 heme a + FMN + NADPH -> ironII + 1e-14 heme a + FMNH2 + NADP(+)  (mitochondrion)
   Genes: FRE5 [YOR384W]
   Evidence: PMID 8436123, 14576278

160. incorporation of iron onto S-sulfanyl scaffold (r_1349)
   H+ + 2 ironII + 2 S-sulfanyl scaffold + NADPH + 1e-14 Fe2S2 for holoprotein -> Fe2S2 on scaffold + NADP(+) + 1e-14 Fe2S2 for holoprotein + PS  (mitochondrion)
   Genes: (NFU1 [YKL040C] or ISU1 [YPL135W] or ISU2 [YOR226C]) and ARH1 [YDR376W] and YAH1 [YPL252C] and YFH1 [YDL120W]
   Evidence: PMID 18366324

161. tetrameric iron sulphur cluster assembly (r_1350)
   H+ + 2 ironII + 2 Fe2S2 on scaffold + NADPH + 1e-14 Fe2S2 for holoprotein -> Fe4S4 on scaffold + NADP(+) + 1e-14 Fe2S2 for holoprotein + PS  (mitochondrion)
   Genes: ISU1 [YPL135W] and ISU2 [YOR226C] and ARH1 [YDR376W] and YAH1 [YPL252C] and YFH1 [YDL120W]
   Evidence: PMID 19021507

162. removal of Fe-S cluster from scaffold (r_1352)
   Fe4S4 on scaffold + ATP + glutathione disulfide + H+ + NADPH -> Fe4S4 for other apoproteins + ADP + phosphate + NADP(+) + 4 empty scaffold + 2 glutathione + PS  (mitochondrion)
   Genes: (SSQ1 [YLR369W] or GRX5 [YPL059W]) and JAC1 [YGL018C] and MGE1 [YOR232W] and SSC1 [YJR045C]
   Evidence: PMID 23615440

163. protein maturation by Fe-S cluster transfer (r_1355)
   Fe4S4 for other apoproteins -> Fe4S4 for other holoproteins  (mitochondrion)
   Genes: (ISA1 [YLL027W] or ISA2 [YPR067W]) and IBA57 [YJR122W]
   Evidence: PMID 22609301

164. induction of Fe depletion signal (r_1379)
   PS -> AS  (mitochondrion)
   Evidence: PMID 18366324

165. removal of Fe-S cluster from scaffold (r_1353)
   Fe4S4 on scaffold + ATP + glutathione disulfide + H+ + NADPH -> Fe4S4 for Lip5p and Sdh2p apoproteins + ADP + phosphate + NADP(+) + 4 empty scaffold + 2 glutathione + PS  (mitochondrion)
   Genes: (SSQ1 [YLR369W] or GRX5 [YPL059W]) and JAC1 [YGL018C] and MGE1 [YOR232W] and SSC1 [YJR045C]
   Evidence: PMID 23615440

166. protein maturation by Fe-S cluster transfer (r_1356)
   Fe4S4 for Lip5p and Sdh2p apoproteins -> Fe4S4 for Lip5p and Sdh2p holoproteins  (mitochondrion)
   Genes: NFU1 [YKL040C] and (ISA1 [YLL027W] or ISA2 [YPR067W]) and IBA57 [YJR122W]
   Evidence: PMID 22609301

167. removal of Fe-S cluster from scaffold (r_1351)
   Fe2S2 on scaffold + ATP + glutathione disulfide + H+ + NADPH -> Fe2S2 for apoprotein + ADP + phosphate + NADP(+) + 2 empty scaffold + 2 glutathione + PS  (mitochondrion)
   Genes: (SSQ1 [YLR369W] or GRX5 [YPL059W]) and JAC1 [YGL018C] and MGE1 [YOR232W]
   Evidence: PMID 23615440

168. protein maturation by Fe-S cluster transfer (r_1354)
   Fe2S2 for apoprotein -> Fe2S2 for holoprotein  (mitochondrion)
   Evidence: PMID 22609301

169. ceramide-1 synthase (24C) (r_0263)
   sphinganine + tetracosanoyl-CoA -> ceramide-1 (C24) + coenzyme A + H+  (endoplasmic reticulum)
   Genes: (LAG1 [YHL003C] and LIP1 [YMR298W]) or (LAC1 [YKL008C] and LIP1 [YMR298W])
   Evidence: PMID 11387200, 15692566, 18296751

170. ceramide-1 hydroxylase (24C) (r_0259)
   ceramide-1 (C24) + H+ + NADPH + oxygen + 1e-14 ironIII + 1e-14 heme a -> ceramide-2 (C24) + H2O + NADP(+) + 1e-14 ironIII + 1e-14 heme a  (endoplasmic reticulum)
   Genes: SUR2 [YDR297W]
   Evidence: PMID 18296751, 9368039

171. ceramide-3 synthase (24C) (r_0267)
   ceramide-2 (C24) + H+ + NADPH + oxygen + 1e-14 ironIII + 1e-14 heme a -> ceramide-3 (C24) + H2O + NADP(+) + 1e-14 ironIII + 1e-14 heme a  (endoplasmic reticulum)
   Genes: SCS7 [YMR272C]
   Evidence: PMID 18296751, 9368039

172. ceramide-4 synthase (24C) (r_0269)
   ceramide-3 (C24) + H+ + NADPH + oxygen + 1e-14 ironIII + 1e-14 heme a -> ceramide-4 (C24) + H2O + NADP(+) + 1e-14 ironIII + 1e-14 heme a  (endoplasmic reticulum)
   Genes: SCS7 [YMR272C]
   Evidence: PMID 18296751, 9368039

173. ceramide-1 hydroxylase (24C) (r_0260)
   ceramide-1 (C24) + H+ + NADPH + oxygen + 1e-14 ironIII + 1e-14 heme a -> ceramide-2' (C24) + H2O + NADP(+) + 1e-14 ironIII + 1e-14 heme a  (endoplasmic reticulum)
   Genes: SCS7 [YMR272C]
   Evidence: PMID 18296751, 9368039

174. ceramide-1 hydroxylase (26C) (r_0261)
   ceramide-1 (C26) + H+ + NADPH + oxygen + 1e-14 ironIII + 1e-14 heme a -> ceramide-2 (C26) + H2O + NADP(+) + 1e-14 ironIII + 1e-14 heme a  (endoplasmic reticulum)
   Genes: SUR2 [YDR297W]
   Evidence: PMID 18296751, 9368039

175. ceramide-3 synthase (26C) (r_0268)
   ceramide-2 (C26) + H+ + NADPH + oxygen + 1e-14 ironIII + 1e-14 heme a -> ceramide-3 (C26) + H2O + NADP(+) + 1e-14 ironIII + 1e-14 heme a  (endoplasmic reticulum)
   Genes: SCS7 [YMR272C]
   Evidence: PMID 18296751, 9368039

176. ceramide-4 synthase (26C) (r_0270)
   ceramide-3 (C26) + H+ + NADPH + oxygen + 1e-14 ironIII + 1e-14 heme a -> ceramide-4 (C26) + H2O + NADP(+) + 1e-14 ironIII + 1e-14 heme a  (endoplasmic reticulum)
   Genes: SCS7 [YMR272C]
   Evidence: PMID 18296751, 9368039

177. ceramide-1 hydroxylase (26C) (r_0262)
   ceramide-1 (C26) + H+ + NADPH + oxygen + 1e-14 ironIII + 1e-14 heme a -> ceramide-2' (C26) + H2O + NADP(+) + 1e-14 ironIII + 1e-14 heme a  (endoplasmic reticulum)
   Genes: SCS7 [YMR272C]
   Evidence: PMID 18296751, 9368039

178. dihydroceramidase (r_0343)
   ceramide-2 (C26) -> cerotic acid + phytosphingosine  (endoplasmic reticulum)
   Genes: YDC1 [YPL087W]
   Evidence: PMID 10900202, 18296751

179. dihydroceramidase (r_0341)
   cerotic acid + sphinganine <-> ceramide-1 (C26)  (endoplasmic reticulum)
   Genes: YDC1 [YPL087W]
   Evidence: PMID 10900202, 18296751

180. ceramide-2 synthase (24C) (r_0265)
   phytosphingosine + tetracosanoyl-CoA -> ceramide-2 (C24) + coenzyme A + H+  (endoplasmic reticulum)
   Genes: (LAG1 [YHL003C] and LIP1 [YMR298W]) or (LAC1 [YKL008C] and LIP1 [YMR298W])
   Evidence: PMID 11387200, 15692566, 18296751

181. dihydroceramidase (r_0342)
   ceramide-2 (C24) -> lignoceric acid + phytosphingosine  (endoplasmic reticulum)
   Genes: YDC1 [YPL087W]
   Evidence: PMID 10900202, 18296751

182. dihydroceramidase (r_0340)
   lignoceric acid + sphinganine <-> ceramide-1 (C24)  (endoplasmic reticulum)
   Genes: YDC1 [YPL087W]
   Evidence: PMID 10900202, 18296751

183. phytoceramidase (r_0919)
   lignoceric acid + phytosphingosine -> ceramide-2 (C24)  (endoplasmic reticulum)
   Genes: YPC1 [YBR183W]
   Evidence: PMID 10702247, 18296751

184. sphingolipid long chain base kinase (phytosphingosine) (r_1006)
   ATP + phytosphingosine -> ADP + H+ + phytosphingosine 1-phosphate  (endoplasmic reticulum)
   Genes: LCB5 [YLR260W] or LCB4 [YOR171C]
   Evidence: PMID 18296751, 9677363

185. Phytosphingosine phosphate lyase (r_0921)
   phytosphingosine 1-phosphate -> 2-hydroxyhexadecanal + O-phosphoethanolamine  (endoplasmic reticulum)
   Genes: DPL1 [YDR294C]
   Evidence: PMID 18296751, 9334171

186. sphingoid base-phosphate phosphatase (phytosphingosine 1-phosphate) (r_1004)
   H2O + phytosphingosine 1-phosphate -> phosphate + phytosphingosine  (endoplasmic reticulum)
   Genes: LCB3 [YJL134W] or YSR3 [YKR053C]
   Evidence: PMID 18296751, 9353337, 9419344

187. cis-prenyltransferase step 02 (r_0282)
   geranylgeranyl diphosphate + isopentenyl diphosphate -> diphosphate + pentaprenyl diphosphate  (lipid particle)
   Genes: RER2 [YBR002C] or SRT1 [YMR101C]
   Evidence: PMID 12702274

188. cis-prenyltransferase step 03 (r_0283)
   isopentenyl diphosphate + pentaprenyl diphosphate -> diphosphate + hexaprenyl diphosphate  (lipid particle)
   Genes: RER2 [YBR002C] or SRT1 [YMR101C]
   Evidence: PMID 12702274

189. cis-prenyltransferase step 04 (r_0284)
   hexaprenyl diphosphate + isopentenyl diphosphate -> diphosphate + heptaprenyl diphosphate  (lipid particle)
   Genes: RER2 [YBR002C] or SRT1 [YMR101C]
   Evidence: PMID 12702274

190. cis-prenyltransferase step 05 (r_0285)
   heptaprenyl diphosphate + isopentenyl diphosphate -> diphosphate + octaprenyl diphosphate  (lipid particle)
   Genes: RER2 [YBR002C] or SRT1 [YMR101C]
   Evidence: PMID 12702274

191. cis-prenyltransferase step 06 (r_0286)
   isopentenyl diphosphate + octaprenyl diphosphate -> diphosphate + nonaprenyl diphosphate  (lipid particle)
   Genes: RER2 [YBR002C] or SRT1 [YMR101C]
   Evidence: PMID 12702274

192. cis-prenyltransferase step 07 (r_0287)
   isopentenyl diphosphate + nonaprenyl diphosphate -> decaprenyl diphosphate + diphosphate  (lipid particle)
   Genes: RER2 [YBR002C] or SRT1 [YMR101C]
   Evidence: PMID 12702274

193. cis-prenyltransferase step 08 (r_0288)
   decaprenyl diphosphate + isopentenyl diphosphate -> diphosphate + undecaprenyl diphosphate  (lipid particle)
   Genes: RER2 [YBR002C] or SRT1 [YMR101C]
   Evidence: PMID 12702274

194. cis-prenyltransferase step 09 (r_0289)
   isopentenyl diphosphate + undecaprenyl diphosphate -> diphosphate + dodecaprenyl diphosphate  (lipid particle)
   Genes: RER2 [YBR002C] or SRT1 [YMR101C]
   Evidence: PMID 12702274

195. cis-prenyltransferase step 10 (r_0290)
   dodecaprenyl diphosphate + isopentenyl diphosphate -> diphosphate + tridecaprenyl diphosphate  (lipid particle)
   Genes: RER2 [YBR002C] or SRT1 [YMR101C]
   Evidence: PMID 12702274

196. cis-prenyltransferase step 11 (r_0291)
   isopentenyl diphosphate + tridecaprenyl diphosphate -> diphosphate + tetradecaprenyl diphosphate  (lipid particle)
   Genes: RER2 [YBR002C] or SRT1 [YMR101C]
   Evidence: PMID 12702274

197. cis-prenyltransferase step 12 (r_0292)
   isopentenyl diphosphate + tetradecaprenyl diphosphate -> diphosphate + pentadecaprenyl diphosphate  (lipid particle)
   Genes: RER2 [YBR002C] or SRT1 [YMR101C]
   Evidence: PMID 12702274

198. cis-prenyltransferase step 13 (r_0293)
   isopentenyl diphosphate + pentadecaprenyl diphosphate -> diphosphate + hexadecaprenyl diphosphate  (lipid particle)
   Genes: RER2 [YBR002C] or SRT1 [YMR101C]
   Evidence: PMID 12702274

199. cis-prenyltransferase step 14 (r_0294)
   hexadecaprenyl diphosphate + isopentenyl diphosphate <-> diphosphate + heptadecaprenyl diphosphate  (lipid particle)
   Genes: RER2 [YBR002C] or SRT1 [YMR101C]
   Evidence: PMID 12702274

200. cis-prenyltransferase step 15 (r_0295)
   heptadecaprenyl diphosphate + isopentenyl diphosphate <-> diphosphate + octadecaprenyl diphosphate  (lipid particle)
   Genes: RER2 [YBR002C] or SRT1 [YMR101C]
   Evidence: PMID 12702274

201. cis-prenyltransferase step 16 (r_0296)
   isopentenyl diphosphate + octadecaprenyl diphosphate -> diphosphate + nonadecaprenyl diphosphate  (lipid particle)
   Genes: RER2 [YBR002C] or SRT1 [YMR101C]
   Evidence: PMID 12702274

202. cis-prenyltransferase step 17 (r_0297)
   isopentenyl diphosphate + nonadecaprenyl diphosphate -> diphosphate + icosaprenyl diphosphate  (lipid particle)
   Genes: RER2 [YBR002C] or SRT1 [YMR101C]
   Evidence: PMID 12702274

203. cis-prenyltransferase step 18 (r_0298)
   icosaprenyl diphosphate + isopentenyl diphosphate -> diphosphate + henicosaprenyl diphosphate  (lipid particle)
   Genes: RER2 [YBR002C] or SRT1 [YMR101C]
   Evidence: PMID 12702274

204. cis-prenyltransferase step 19 (r_0299)
   henicosaprenyl diphosphate + isopentenyl diphosphate -> diphosphate + docosaprenyl diphosphate  (lipid particle)
   Genes: RER2 [YBR002C] or SRT1 [YMR101C]
   Evidence: PMID 12702274

205. isa dolichol (r_1371)
   docosaprenyl diphosphate -> dolichol  (lipid particle)

206. isa dolichol (r_1370)
   henicosaprenyl diphosphate -> 0.954545 dolichol  (lipid particle)

207. isa dolichol (r_1369)
   icosaprenyl diphosphate -> 0.909091 dolichol  (lipid particle)

208. isa dolichol (r_1368)
   nonadecaprenyl diphosphate -> 0.863636 dolichol  (lipid particle)

209. isa dolichol (r_1367)
   octadecaprenyl diphosphate -> 0.818182 dolichol  (lipid particle)

210. isa dolichol (r_1366)
   heptadecaprenyl diphosphate -> 0.772727 dolichol  (lipid particle)

211. isa dolichol (r_1365)
   hexadecaprenyl diphosphate -> 0.727273 dolichol  (lipid particle)

212. isa dolichol (r_1364)
   pentadecaprenyl diphosphate -> 0.681818 dolichol  (lipid particle)

213. isa dolichol (r_1363)
   tetradecaprenyl diphosphate -> 0.636364 dolichol  (lipid particle)

214. CTP synthase (NH3) (r_0307)
   ammonium + ATP + UTP -> ADP + CTP + 2 H+ + phosphate  (cytoplasm)
   Genes: URA7 [YBL039C] or URA8 [YJR103W]

215. mevalonate kinase (ctp) (r_0736)
   (R)-mevalonate + CTP -> (R)-5-phosphomevalonic acid + CDP + H+  (cytoplasm)
   Genes: ERG12 [YMR208W]

216. cystathionine b-lyase (r_0308)
   H2O + L-cystathionine -> ammonium + L-homocysteine + pyruvate  (cytoplasm)
   Genes: STR3 [YGL184C]
   Evidence: PMID 10922376

217. cystathionine g-lyase (r_0310)
   H2O + L-cystathionine -> 2-oxobutanoate + ammonium + L-cysteine  (cytoplasm)
   Genes: CYS3 [YAL012W]
   Evidence: PMID 1577698

218. thiazole phosphate synthesis (xylulose 5-phosphate) (r_2071)
   D-xylulose 5-phosphate + H+ + L-cysteine + L-glycine + O-acetyl-L-homoserine -> 4-methyl-5-(2-phosphonooxyethyl)thiazole + acetate + ammonium + carbon dioxide + gamma-aminobutyrate + 3 H2O + pyruvate  (cytoplasm)

219. cytidine deaminase (r_0314)
   cytidine + H+ + H2O -> ammonium + uridine  (cytoplasm)
   Genes: CDD1 [YLR245C]

220. uridine hydrolase (r_4045)
   uridine + H2O -> uracil + D-ribose  (cytoplasm)
   Genes: URH1 [YDR400W]
   Evidence: PMID 23670538

221. ribokinase (r_0969)
   ATP + D-ribose -> ADP + H+ + ribose-5-phosphate  (cytoplasm)
   Genes: RBK1 [YCR036W]
   Evidence: PMID 1964349

222. D-arabinose 1-dehydrogenase (NAD) (r_0320)
   D-arabinose + NAD -> D-arabinono-1,4-lactone + H+ + NADH  (cytoplasm)
   Genes: ARA2 [YMR041C]
   Evidence: PMID 17097644

223. dCMP deaminase (r_0326)
   dCMP + H+ + H2O <-> ammonium + dUMP  (cytoplasm)
   Genes: DCD1 [YHR144C]

224. 5'-nucleotidase (dUMP) (r_1618)
   dUMP + H2O -> 2'-deoxyuridine + phosphate  (cytoplasm)

225. deoxyuridine kinase (ATP:deoxyuridine) (r_1734)
   2'-deoxyuridine + ATP -> ADP + dUMP + H+  (cytoplasm)

226. dCTP deaminase (r_0327)
   dCTP + H+ + H2O -> ammonium + dUTP  (cytoplasm)
   Genes: DCD1 [YHR144C]

227. diphthine synthase (r_0359)
   2-(3-amino-3-carboxypropyl)-L-histidine + S-adenosyl-L-methionine -> 2-[3-carboxy-3-(methylammonio)propyl]-L-histidine + H+ + S-adenosyl-L-homocysteine  (cytoplasm)
   Genes: DPH5 [YLR172C]
   Evidence: PMID 1508200

228. dolichyl-phosphate-mannose--protein mannosyltransferase (r_0362)
   dolichyl D-mannosyl phosphate -> dolichyl phosphate + H+ + mannan  (endoplasmic reticulum)
   Genes: (PMT2 [YAL023C] and PMT1 [YDL095W]) or PMT5 [YDL093W] or PMT4 [YJR143C] or PMT3 [YOR321W]

229. GPI-anchor assembly, step 5 (r_0519)
   6-(alpha-D-glucosaminyl)-O-acyl-1-phosphatidyl-1D-myo-inositol + dolichyl D-mannosyl phosphate <-> 6-O-[alpha-D-mannosyl-(1->4)-alpha-D-glucosaminyl]-O-acyl-1-phosphatidyl-1D-myo-inositol + dolichyl phosphate  (endoplasmic reticulum)
   Genes: PBN1 [YCL052C] and GPI14 [YJR013W]
   Evidence: PMID 11102867

230. GPI-anchor assembly, step 6 (r_0520)
   6-O-[alpha-D-mannosyl-(1->4)-alpha-D-glucosaminyl]-O-acyl-1-phosphatidyl-1D-myo-inositol + phosphatidylethanolamine <-> 6-O-{2-O-[(2-aminoethyl)phosphoryl]-alpha-D-mannosyl-(1->4)-alpha-D-glucosaminyl}-O-acyl-1-phosphatidyl-1D-myo-inositol  (endoplasmic reticulum)
   Genes: MCD4 [YKL165C]
   Evidence: PMID 11102867

231. GPI-anchor assembly, step 7 (r_0521)
   6-O-{2-O-[(2-aminoethyl)phosphoryl]-alpha-D-mannosyl-(1->4)-alpha-D-glucosaminyl}-O-acyl-1-phosphatidyl-1D-myo-inositol + dolichyl D-mannosyl phosphate <-> 6-O-{alpha-D-mannosyl-(1->6)-2-O-[(2-aminoethyl)phosphoryl]-alpha-D-mannosyl-(1->4)-alpha-D-glucosaminyl}-O-acyl-1-phosphatidyl-1D-myo-inositol + dolichyl phosphate  (endoplasmic reticulum)
   Genes: GPI18 [YBR004C]
   Evidence: PMID 15623507

232. GPI-anchor assembly, step 8 (r_0522)
   6-O-{alpha-D-mannosyl-(1->6)-2-O-[(2-aminoethyl)phosphoryl]-alpha-D-mannosyl-(1->4)-alpha-D-glucosaminyl}-O-acyl-1-phosphatidyl-1D-myo-inositol + dolichyl D-mannosyl phosphate <-> 6-O-{alpha-D-mannosyl-(1->2)-alpha-D-mannosyl-(1->6)-2-O-[(2-aminoethyl)phosphoryl]-alpha-D-mannosyl-(1->4)-alpha-D-glucosaminyl}-O-acyl-1-phosphatidyl-1D-myo-inositol  (endoplasmic reticulum)
   Genes: GPI10 [YGL142C]
   Evidence: PMID 11102867

233. GPI-anchor assembly, step 9 (r_0523)
   6-O-{alpha-D-mannosyl-(1->2)-alpha-D-mannosyl-(1->6)-2-O-[(2-aminoethyl)phosphoryl]-alpha-D-mannosyl-(1->4)-alpha-D-glucosaminyl}-O-acyl-1-phosphatidyl-1D-myo-inositol + phosphatidylethanolamine <-> 6-[6-(2-aminoethylphosphoryl)-alpha-mannosyl-(1->6)-2-(2-aminoethylphosphoryl)-alpha-mannosyl-(1->6)-alpha-2-(2-aminoethylphosphoryl)mannosyl-(1->4)-alpha-glucosaminyl]-O-acyl-1-phosphatidyl-1D-myo-inositol + diglyceride  (endoplasmic reticulum)
   Genes: GPI11 [YDR302W] or GPI13 [YLL031C]
   Evidence: PMID 10793139

234. endopolygalacturonase (r_0365)
   H2O + pectin -> D-galacturonate  (extracellular)
   Genes: PGU1 [YJR153W]
   Evidence: PMID 10028181

235. formaldehyde dehydrogenase (r_0443)
   formaldehyde + glutathione + NAD -> H+ + NADH + S-formylglutathione  (cytoplasm)
   Genes: SFA1 [YDL168W]

236. g-glutamyltransferase (r_0457)
   glutathione + L-alanine -> L-cysteinylglycine + L-gamma-glutamyl-L-alanine  (cytoplasm)
   Genes: ECM38 [YLR299W]

237. geranylgeranyltranstransferase (r_0461)
   geranylgeranyl diphosphate + isopentenyl diphosphate -> diphosphate + pentaprenyl diphosphate  (cytoplasm)
   Evidence: PMID 15792955

238. glucan 1,4-alpha-glucosidase, vacuole (r_0464)
   glycogen + H2O -> D-glucose  (vacuole)
   Genes: SGA1 [YIL099W]
   Evidence: PMID 11486014

239. glucosamine-6-phosphate deaminase (r_0465)
   alpha-D-glucosamine 6-phosphate + H2O -> ammonium + D-fructose 6-phosphate  (cytoplasm)
   Evidence: PMID 369615

240. glycine cleavage system (r_0501)
   L-glycine + NAD + THF -> 5,10-methylenetetrahydrofolate + ammonium + carbon dioxide + NADH  (mitochondrion)
   Genes: GCV3 [YAL044C] and GCV1 [YDR019C] and LPD1 [YFL018C] and GCV2 [YMR189W]

241. glycine-cleavage complex (lipoylprotein) (r_0507)
   S(8)-aminomethyldihydrolipoylprotein + THF -> 5,10-methylenetetrahydrofolate + ammonium + dihydrolipoylprotein  (mitochondrion)
   Genes: GCV3 [YAL044C] and GCV1 [YDR019C] and LPD1 [YFL018C] and GCV2 [YMR189W]

242. glycogen (starch) synthase (r_0510)
   H2O + UDP-D-glucose -> glycogen + H+ + UDP  (cytoplasm)
   Genes: (GSY1 [YFR015C] and GLG2 [YJL137C]) or (GSY1 [YFR015C] and GLG1 [YKR058W]) or (GLG2 [YJL137C] and GSY2 [YLR258W]) or (GLG1 [YKR058W] and GSY2 [YLR258W])
   Evidence: PMID 8900126

243. glucan 1,4-alpha-glucosidase (r_0463)
   glycogen + H2O -> D-glucose  (cytoplasm)
   Genes: GDB1 [YPR184W]
   Evidence: PMID 11094287

244. glycogen phosphorylase (r_0511)
   glycogen + phosphate -> D-glucose 1-phosphate  (cytoplasm)
   Genes: GPH1 [YPR160W]

245. GPI-anchor assembly, step 2 (r_0518)
   6-(N-acetyl-alpha-D-glucosaminyl)-1-phosphatidyl-1D-myo-inositol + H2O <-> 6-(alpha-D-glucosaminyl)-1-phosphatidyl-1D-myo-inositol + acetate + H+  (endoplasmic reticulum)
   Genes: GPI12 [YMR281W]
   Evidence: PMID 10085243

246. acylation of GPI inositol at 2 position, GPI-anchor assembly, step 3 (r_0137)
   6-(alpha-D-glucosaminyl)-1-phosphatidyl-1D-myo-inositol + palmitoyl-CoA <-> 6-(alpha-D-glucosaminyl)-O-acyl-1-phosphatidyl-1D-myo-inositol + coenzyme A  (endoplasmic reticulum)
   Genes: GWT1 [YJL091C]
   Evidence: PMID 12714589

247. GTP cyclohydrolase I (r_0524)
   GTP + H2O -> 7,8-dihydroneopterin 3'-triphosphate + formate + H+  (cytoplasm)
   Genes: FOL2 [YGR267C]

248. dihydroneopterin triphosphate pyrophosphatase (r_1744)
   7,8-dihydroneopterin 3'-triphosphate + H2O -> 7,8-dihydroneopterin 3'-phosphate + diphosphate + H+  (cytoplasm)

249. hexokinase (D-fructose:ATP) (r_0533)
   ATP + D-fructose -> ADP + D-fructose 6-phosphate + H+  (cytoplasm)
   Genes: HXK1 [YFR053C] or HXK2 [YGL253W]

250. histidinol dehydrogenase (r_0536)
   H2O + L-histidinol + 2 NAD -> 3 H+ + L-histidine + 2 NADH  (cytoplasm)
   Genes: HIS4 [YCL030C]

251. homoisocitrate dehydrogenase (r_0545)
   homoisocitrate + NAD -> 2-oxoadipic acid + H+ + NADH + carbon dioxide  (mitochondrion)
   Genes: LYS12 [YIL094C]
   Evidence: PMID 10714900

252. hydrogen peroxide reductase (thioredoxin) (r_0550)
   hydrogen peroxide + TRX1 -> 2 H2O + TRX1 disulphide  (cytoplasm)
   Genes: (TSA2 [YDR453C] and TRX2 [YGR209C]) or (TSA2 [YDR453C] and TRX1 [YLR043C])
   Evidence: PMID 15210711

253. hydrogen peroxide reductase (thioredoxin) (r_0551)
   hydrogen peroxide + TRX1 -> 2 H2O + TRX1 disulphide  (mitochondrion)
   Genes: PRX1 [YBL064C] and TRX3 [YCR083W]
   Evidence: PMID 10821871

254. hydrogen peroxide reductase (thioredoxin) (r_0552)
   hydrogen peroxide + TRX1 -> 2 H2O + TRX1 disulphide  (peroxisome)
   Genes: (TRX2 [YGR209C] and AHP1 [YLR109W]) or (TRX1 [YLR043C] and AHP1 [YLR109W])
   Evidence: PMID 14640681

255. hydroxymethylbilane synthase (r_0557)
   H2O + 4 porphobilinogen -> 4 ammonium + preuroporphyrinogen  (cytoplasm)
   Genes: HEM3 [YDL205C]

256. inorganic diphosphatase (r_0568)
   diphosphate + H2O -> H+ + 2 phosphate  (cytoplasm)
   Genes: IPP1 [YBR011C]
   Evidence: PMID 8224193

257. inorganic diphosphatase (r_0569)
   diphosphate + H2O -> H+ + 2 phosphate  (mitochondrion)
   Genes: PPA2 [YMR267W]
   Evidence: PMID 1648084

258. inositol-1,3,4,5-triphosphate 6-kinase, nucleus (r_0572)
   1D-myo-inositol 1,3,4,5-tetrakisphosphate + ATP + H+ -> ADP + myo-inositol 1,3,4,5,6-pentakisphosphate  (nucleus)
   Genes: ARG82 [YDR173C]
   Evidence: PMID 11956213

259. IPS phospholipase C (r_0596)
   H2O + mannosylinositol phosphorylceramide A (C24) -> ceramide-1 (C24) + mannose-1D-myo-inositol 1-phosphate  (endoplasmic reticulum)
   Genes: ISC1 [YER019W]
   Evidence: PMID 11006294, 18296751

260. IPS phospholipase C (r_0597)
   H2O + mannosylinositol phosphorylceramide A (C26) -> ceramide-1 (C26) + mannose-1D-myo-inositol 1-phosphate  (endoplasmic reticulum)
   Genes: ISC1 [YER019W]
   Evidence: PMID 11006294, 18296751

261. IPS phospholipase C (r_0598)
   H2O + mannosylinositol phosphorylceramide B' (C24) -> ceramide-2' (C24) + mannose-1D-myo-inositol 1-phosphate  (endoplasmic reticulum)
   Genes: ISC1 [YER019W]
   Evidence: PMID 11006294, 18296751

262. IPS phospholipase C (r_0599)
   H2O + mannosylinositol phosphorylceramide B' (C26) -> ceramide-2' (C26) + mannose-1D-myo-inositol 1-phosphate  (endoplasmic reticulum)
   Genes: ISC1 [YER019W]
   Evidence: PMID 11006294, 18296751

263. IPS phospholipase C (r_0600)
   H2O + mannosylinositol phosphorylceramide B (C24) -> ceramide-2 (C24) + mannose-1D-myo-inositol 1-phosphate  (endoplasmic reticulum)
   Genes: ISC1 [YER019W]
   Evidence: PMID 11006294, 18296751

264. IPS phospholipase C (r_0601)
   H2O + mannosylinositol phosphorylceramide B (C26) -> ceramide-2 (C26) + mannose-1D-myo-inositol 1-phosphate  (endoplasmic reticulum)
   Genes: ISC1 [YER019W]
   Evidence: PMID 11006294, 18296751

265. IPS phospholipase C (r_0602)
   H2O + mannosylinositol phosphorylceramide C (C24) -> ceramide-3 (C24) + mannose-1D-myo-inositol 1-phosphate  (endoplasmic reticulum)
   Genes: ISC1 [YER019W]
   Evidence: PMID 11006294, 18296751

266. IPS phospholipase C (r_0603)
   H2O + mannosylinositol phosphorylceramide C (C26) -> ceramide-3 (C26) + mannose-1D-myo-inositol 1-phosphate  (endoplasmic reticulum)
   Genes: ISC1 [YER019W]
   Evidence: PMID 11006294, 18296751

267. IPS phospholipase C (r_0604)
   H2O + mannosylinositol phosphorylceramide D (C24) -> ceramide-4 (C24) + mannose-1D-myo-inositol 1-phosphate  (endoplasmic reticulum)
   Genes: ISC1 [YER019W]
   Evidence: PMID 11006294, 18296751

268. IPS phospholipase C (r_0605)
   H2O + mannosylinositol phosphorylceramide D (C26) -> ceramide-4 (C26) + mannose-1D-myo-inositol 1-phosphate  (endoplasmic reticulum)
   Genes: ISC1 [YER019W]
   Evidence: PMID 11006294, 18296751

269. IPS phospholipase C (r_0606)
   H2O + inositol phosphomannosylinositol phosphoceramide A (C24) -> ceramide-1 (C24) + mannose-(1D-myo-inositol 1-phosphate)2  (endoplasmic reticulum)
   Genes: ISC1 [YER019W]
   Evidence: PMID 11006294, 18296751

270. IPS phospholipase C (r_0607)
   H2O + inositol phosphomannosylinositol phosphoceramide A (C26) -> ceramide-1 (C26) + mannose-(1D-myo-inositol 1-phosphate)2  (endoplasmic reticulum)
   Genes: ISC1 [YER019W]
   Evidence: PMID 11006294, 18296751

271. IPS phospholipase C (r_0608)
   H2O + inositol phosphomannosylinositol phosphoceramide B' (C24) -> ceramide-2' (C24) + mannose-(1D-myo-inositol 1-phosphate)2  (endoplasmic reticulum)
   Genes: ISC1 [YER019W]
   Evidence: PMID 11006294, 18296751

272. IPS phospholipase C (r_0609)
   H2O + inositol phosphomannosylinositol phosphoceramide B' (C26) -> ceramide-2' (C26) + mannose-(1D-myo-inositol 1-phosphate)2  (endoplasmic reticulum)
   Genes: ISC1 [YER019W]
   Evidence: PMID 11006294, 18296751

273. IPS phospholipase C (r_0610)
   H2O + inositol phosphomannosylinositol phosphoceramide B (C24) -> ceramide-2 (C24) + mannose-(1D-myo-inositol 1-phosphate)2  (endoplasmic reticulum)
   Genes: ISC1 [YER019W]
   Evidence: PMID 11006294, 18296751

274. IPS phospholipase C (r_0611)
   H2O + inositol phosphomannosylinositol phosphoceramide B (C26) -> ceramide-2 (C26) + mannose-(1D-myo-inositol 1-phosphate)2  (endoplasmic reticulum)
   Genes: ISC1 [YER019W]
   Evidence: PMID 11006294, 18296751

275. IPS phospholipase C (r_0612)
   H2O + inositol phosphomannosylinositol phosphoceramide C (C24) -> ceramide-3 (C24) + mannose-(1D-myo-inositol 1-phosphate)2  (endoplasmic reticulum)
   Genes: ISC1 [YER019W]
   Evidence: PMID 11006294, 18296751

276. IPS phospholipase C (r_0613)
   H2O + inositol phosphomannosylinositol phosphoceramide C (C26) -> ceramide-3 (C26) + mannose-(1D-myo-inositol 1-phosphate)2  (endoplasmic reticulum)
   Genes: ISC1 [YER019W]
   Evidence: PMID 11006294, 18296751

277. IPS phospholipase C (r_0614)
   H2O + inositol phosphomannosylinositol phosphoceramide D (C24) -> ceramide-4 (C24) + mannose-(1D-myo-inositol 1-phosphate)2  (endoplasmic reticulum)
   Genes: ISC1 [YER019W]
   Evidence: PMID 11006294, 18296751

278. IPS phospholipase C (r_0615)
   H2O + inositol phosphomannosylinositol phosphoceramide D (C26) -> ceramide-4 (C26) + mannose-(1D-myo-inositol 1-phosphate)2  (endoplasmic reticulum)
   Genes: ISC1 [YER019W]
   Evidence: PMID 11006294, 18296751

279. IPS phospholipase C (r_0616)
   H2O + inositol-P-ceramide A (C24) -> 1D-myo-inositol 3-phosphate + ceramide-1 (C24)  (mitochondrion)
   Genes: ISC1 [YER019W]
   Evidence: PMID 17880915, 18296751

280. IPS phospholipase C (r_0617)
   H2O + inositol-P-ceramide A (C26) -> 1D-myo-inositol 3-phosphate + ceramide-1 (C26)  (mitochondrion)
   Genes: ISC1 [YER019W]
   Evidence: PMID 17880915, 18296751

281. IPS phospholipase C (r_0618)
   H2O + inositol-P-ceramide B' (C24) -> 1D-myo-inositol 3-phosphate + ceramide-2' (C24)  (mitochondrion)
   Genes: ISC1 [YER019W]
   Evidence: PMID 17880915, 18296751

282. IPS phospholipase C (r_0619)
   H2O + inositol-P-ceramide B' (C26) -> 1D-myo-inositol 3-phosphate + ceramide-2' (C26)  (mitochondrion)
   Genes: ISC1 [YER019W]
   Evidence: PMID 17880915, 18296751

283. IPS phospholipase C (r_0620)
   H2O + inositol-P-ceramide B (C24) -> 1D-myo-inositol 3-phosphate + ceramide-2 (C24)  (mitochondrion)
   Genes: ISC1 [YER019W]
   Evidence: PMID 17880915, 18296751

284. IPS phospholipase C (r_0621)
   H2O + inositol-P-ceramide B (C26) -> 1D-myo-inositol 3-phosphate + ceramide-2 (C26)  (mitochondrion)
   Genes: ISC1 [YER019W]
   Evidence: PMID 17880915, 18296751

285. IPS phospholipase C (r_0622)
   H2O + inositol-P-ceramide C (C24) -> 1D-myo-inositol 3-phosphate + ceramide-3 (C24)  (mitochondrion)
   Genes: ISC1 [YER019W]
   Evidence: PMID 17880915, 18296751

286. IPS phospholipase C (r_0623)
   H2O + inositol-P-ceramide C (C26) -> 1D-myo-inositol 3-phosphate + ceramide-3 (C26)  (mitochondrion)
   Genes: ISC1 [YER019W]
   Evidence: PMID 17880915, 18296751

287. IPS phospholipase C (r_0624)
   H2O + inositol-P-ceramide D (C24) -> 1D-myo-inositol 3-phosphate + ceramide-4 (C24)  (mitochondrion)
   Genes: ISC1 [YER019W]
   Evidence: PMID 17880915, 18296751

288. IPS phospholipase C (r_0625)
   H2O + inositol-P-ceramide D (C26) -> 1D-myo-inositol 3-phosphate + ceramide-4 (C26)  (mitochondrion)
   Genes: ISC1 [YER019W]
   Evidence: PMID 17880915, 18296751

289. IPS phospholipase C (r_0626)
   H2O + mannosylinositol phosphorylceramide A (C24) -> ceramide-1 (C24) + mannose-1D-myo-inositol 1-phosphate  (mitochondrion)
   Genes: ISC1 [YER019W]
   Evidence: PMID 17880915, 18296751

290. IPS phospholipase C (r_0627)
   H2O + mannosylinositol phosphorylceramide A (C26) -> ceramide-1 (C26) + mannose-1D-myo-inositol 1-phosphate  (mitochondrion)
   Genes: ISC1 [YER019W]
   Evidence: PMID 17880915, 18296751